Organism: Homo sapiens
EC: 3.4.19.9
Copies in the complex: 2

## Function
Hydrolyzes the polyglutamate sidechains of pteroylpolyglutamates. Progressively removes gamma-glutamyl residues from pteroylpoly-gamma-glutamate to yield pteroyl-alpha-glutamate (folic acid) and free glutamate. May play an important role in the bioavailability of dietary pteroylpolyglutamates and in the metabolism of pteroylpolyglutamates and antifolates.

## Reactions catalysed
Tetrahydrofolyl-[Glu](n) + Water => Tetrahydrofolyl-[Glu](2) + L-Glutamic acid

Enzyme or complex: Gamma-glutamyl hydrolase (GGH, UniProt Q92820)